Organism: Arabidopsis thaliana
Source: AraCyc 15.0

Steps:
1. 3-phospho-D-glycerate + ATP <=> 1,3-bisphospho-D-glycerate + ADP (EC 2.7.2.3)
   enzyme: phosphoglycerate kinase, encoded by PGK (AT1G79550.1); evidence: computational, PMID 10520454
   enzyme: phosphoglycerate kinase, encoded by AT3G12780.1, AT1G56190.1; evidence: computational
2. H+ + 1,3-bisphospho-D-glycerate + NADH <=> D-glyceraldehyde 3-phosphate + phosphate + NAD+ (EC 1.2.1.12)
   enzyme: glyceraldehyde-3-phosphate dehydrogenase (phosphorylating), encoded by GapC-2 (AT1G13440.1), CP12-2 (AT3G62410.1); evidence: computational
   enzyme: glyceraldehyde-3-phosphate dehydrogenase (phosphorylating), encoded by GapC-1 (AT3G04120.1); evidence: author statement, PMID 3055302
   enzyme: glyceraldehyde-3-phosphate dehydrogenase, encoded by GapA-1 (AT3G26650.1); located in chloroplast; evidence: author statement, computational, experimental, PMID 16258009, 3055302. Note: The A4-GADPH protein complex has a much lower affinity for NADH, but, this enzymatic activity is not subject to redox-mediated regulation and may potentially play a part in dark metabolism in chloroplasts [PMID 17031544, 4144055].
   enzyme: glyceraldehyde-3-phosphate dehydrogenase (NAD(H)-dependent, encoded by GapA-2 (AT1G12900.1) + GapB (AT1G42970.1), GapA-1 (AT3G26650.1) + GapB (AT1G42970.1); located in chloroplast; evidence: author statement, PMID 17031544. Note: The AB-GADPH protein complex has a much lower affinity for NADH, but, this enzymatic activity is not subject to redox-mediated regulation and may potentially play a part in dark metabolism in chloroplasts [PMID 17031544, 4144055].
   enzyme: glyceraldehyde-3-phosphate dehydrogenase (NAD(H)-dependent), encoded by GapA-2 (AT1G12900.1); located in chloroplast; evidence: author statement, PMID 17031544. Note: The A4-GADPH protein complex has a much lower affinity for NADH, but, this enzymatic activity is not subject to redox-mediated regulation and may potentially play a part in dark metabolism in chloroplasts [PMID 17031544, 4144055].
   enzyme: glyceraldehyde-3-phosphate dehydrogenase, encoded by GapCp-1 (AT1G79530.1), GapCp-2 (AT1G16300.1); located in plastid; evidence: experimental, PMID 19675149
   enzyme: glyceraldehyde 3-phosphate dehydrogenase, encoded by AT1G12900.5; evidence: computational
3. glycerone phosphate + D-glyceraldehyde 3-phosphate <=> fructose 1,6-bisphosphate (EC 4.1.2.13)
   enzyme: fructose-bisphosphate aldolase, encoded by AT2G01140.1; located in mitochondrion, chloroplast; evidence: computational, experimental, PMID 15465053
   enzyme: fructose-bisphosphate aldolase, encoded by AT4G26520.1, AT4G26530.1; evidence: author statement, computational, PMID 16797112
   enzyme: fructose-bisphosphate aldolase, encoded by AT2G21330.1, AT4G38970.1; located in chloroplast, chloroplast stroma; evidence: computational
   enzyme: fructose-bisphosphate aldolase, encoded by AT5G03690.1, AT2G36460.1, AT3G52930.1; evidence: computational
4. fructose 1,6-bisphosphate + H2O => β-D-fructofuranose 6-phosphate + phosphate (EC 3.1.3.11)
   enzyme: fructose 1,6-bisphosphatase, encoded by HCEF1 (AT3G54050.1); evidence: curator inference, PMID 15448173
   enzyme: fructose-bisphosphatase, encoded by AT5G64380.1; evidence: computational
   enzyme: fructose-1,6-bisphosphatase, encoded by FINS1 (AT1G43670.1); evidence: experimental, PMID 21253566, 10998187
5. UDP-α-D-glucose + β-D-fructofuranose 6-phosphate => H+ + sucrose 6F-phosphate + UDP (EC 2.4.1.14)
   enzyme: sucrose-phosphate synthase, encoded by SPSB (AT1G04920.1), SPSA2 (AT5G11110.1); evidence: computational
   enzyme: sucrose-phosphate synthase, encoded by SPSA1 (AT5G20280.1); located in cytosol; evidence: computational, experimental, PMID 17415671, 19429901
   enzyme: sucrose-phosphate synthase, encoded by SPSC (AT4G10120.1); evidence: computational, experimental, PMID 16876912, 21309792
6. H2O + sucrose 6F-phosphate => sucrose + phosphate (EC 3.1.3.24)
   enzyme: sucrose-phosphate phosphatase, encoded by AT2G35840.1, AT3G54270.1; evidence: computational
   enzyme: sucrose phosphate phosphatase, encoded by AT1G51420.2, AT3G52340.6; evidence: computational
7. β-D-fructofuranose 6-phosphate <=> D-glucopyranose 6-phosphate (EC 5.3.1.9)
   enzyme: AT5G42740.1, encoded by AT5G42740.1
   enzyme: glucose-6-phosphate isomerase, encoded by PGI1 (AT4G24620.1); evidence: computational
   enzyme: phosphoglucose isomerase, encoded by PGI1 (AT4G24620.1); evidence: experimental, PMID 10806248
   follows step 4

Genes (32): PGK, PGK1, AT1G56190, GAPC2, GAPC1, GAPA, GAPA-2, GAPB, GAPCP-1, GAPCP-2, CP12-2, PDE345, FBA7, FBA1, FBA4, FBA2, FBA6, FBA8, FBA5, HCEF1, AT5G64380, FBP, SPS3F, SPS1F, ATSPS4F, SPS2F, AT2G35840, SPP1, SPP2, AT3G54270, AT5G42740, PGI1

Pathway name: sucrose biosynthesis I (from photosynthesis)

Identifier: SUCSYN-PWY
Synonyms: sucrose biosynthesis (from Calvin cycle intermediates); sucrose biosynthesis I (from Calvin cycle intermediates); sucrose biosynthesis I
Pathway class: Sucrose Biosynthesis
Evidence: author statement

Summary:
General Background

Sucrose is the major product of photosynthesis in most plants and is known to be essential for their growth, development, carbon storage, signal transduction and stress protection [PMID 11005202]. Sucrose is also found in cyanobacteria, and the ability to synthesize sucrose is a widespread feature of these organisms [PMID 21054739]. In addition, sucrose is produced by many nonphotosynthetic aerobic methanotrophic and methanol-utilizing bacteria [PMID 1055047, 12656177, 14529181, 23808151, 23865613].

In photosynthetic organisms, the product of photosynthetic carbon fixation (D-glyceraldehyde 3-phosphate) is transported from the chloroplast into the cytoplasm, where it is transformed to β-D-fructofuranose 6-phosphate by enzymes of the gluconeogenesis pathway. In plants, β-D-fructofuranose 6-phosphate is used to synthesize sucrose, the form in which most fixed organic carbon is translocated from photosynthetic tissue to non-photosynthetic organs. Sucrose also provides substrates for plant storage glycosides such as starch and fructans. Storage glycosides, including sucrose, are mobilized and utilized during seed germination and plant growth.

In marine and freshwater cyanobacteria, sucrose fulfils a different role. It is often synthesized in response to salt or temperature stress and seems to maintain the osmotic balance and to stabilize protein and membrane structure and function [PMID 7854254]. Methanotrophic and methanol-utilizing bacteria also synthesize sucrose as a secondary osmotic compound, along with the major compatible solute ectoine (see sucrose biosynthesis III).

About This Pathway

Sucrose synthesis is performed by generating the phosphorylated form, sucrose 6F-phosphate (the "F" indicates that the phosphate group is attached to the furanose moiety), followed by dephosphorylation. The first step is catalyzed by EC 2.4.1.14, which condenses β-D-fructofuranose 6-phosphate with UDP-α-D-glucose. The second step is catalyzed by EC 3.1.3.24, which hydrolyzes sucrose 6F-phosphate to sucrose. In photosynthetic organisms both precursors originate from photosynthetic-derived carbon, via β-D-fructofuranose 6-phosphate [PMID 20026474].

Most plant possess another enzyme that can form sucrose - EC 2.4.1.13. However, the name of this enzyme is misleading, since it has been shown that under most physiological conditions it catalyzes a sucrose cleavage reaction, and is thus involved in sucrose degradation (see sucrose degradation II (sucrose synthase)).
